A pathway curated in 276 organisms.

Members:
- Cytochrome c oxidase subunit 1 (EC 7.1.1.9), 189 proteins: 4 Fe(II)-[cytochrome c] + O2 + 8 H(+)(in) = 4 Fe(III)-[cytochrome c] + 2 H2O + 4 H(+)(out)
- Cytochrome c oxidase subunit 5A, mitochondrial, 28 proteins
- Cytochrome c oxidase subunit 8A, mitochondrial, 23 proteins
- Cytochrome c oxidase subunit 4 isoform 1, mitochondrial, 20 proteins
- Cytochrome c oxidase subunit 7C, mitochondrial, 14 proteins
- Cytochrome c oxidase subunit 6C, 13 proteins
- Probable quinol oxidase subunit 1 (EC 1.10.3.-), 13 proteins: 2 a quinol + O2 = 2 a quinone + 2 H2O
- Cbb3-type cytochrome c oxidase subunit CcoP, 11 proteins
- Cytochrome c oxidase subunit 8B, mitochondrial, 11 proteins
- Probable cytochrome c oxidase subunit 1 (EC 7.1.1.9), 10 proteins: 4 Fe(II)-[cytochrome c] + O2 + 8 H(+)(in) = 4 Fe(III)-[cytochrome c] + 2 H2O + 4 H(+)(out)
- Cytochrome c oxidase subunit 7A1, mitochondrial, 9 proteins
- Cytochrome c oxidase subunit 5B, mitochondrial, 9 proteins
- Cytochrome c oxidase subunit 6A1, mitochondrial, 7 proteins
- Cytochrome c oxidase subunit 6A2, mitochondrial, 7 proteins
- Cytochrome c oxidase subunit 9, mitochondrial, 7 proteins
- Cytochrome c oxidase subunit 6B1, 6 proteins
- Cytochrome c oxidase subunit 7A2, mitochondrial, 6 proteins
- Cbb3-type cytochrome c oxidase subunit FixP, 6 proteins
- Cytochrome c oxidase subunit 7B, mitochondrial, 5 proteins
- Cytochrome c oxidase subunit 4 isoform 2, mitochondrial, 4 proteins
- Cytochrome c oxidase subunit 6B2, 4 proteins
- Cytochrome c oxidase subunit 8C, mitochondrial, 4 proteins
- Cytochrome c oxidase subunit 6A, mitochondrial, 4 proteins
- Cytochrome bd-I ubiquinol oxidase subunit 1 (EC 7.1.1.7), 3 proteins: 2 a ubiquinol + O2(in) + 4 H(+)(in) = 2 a ubiquinone + 2 H2O(in) + 4 H(+)(out)
- Cytochrome bd-I ubiquinol oxidase subunit 2 (EC 7.1.1.7), 3 proteins: 2 a ubiquinol + O2(in) + 4 H(+)(in) = 2 a ubiquinone + 2 H2O(in) + 4 H(+)(out)
- Cytochrome c oxidase subunit 12, mitochondrial, 3 proteins
- Cytochrome c oxidase subunit 4, mitochondrial, 3 proteins
- Cytochrome c oxidase subunit 6, mitochondrial, 3 proteins
- Cytochrome c oxidase subunit 13, mitochondrial, 3 proteins
- Probable cytochrome c oxidase subunit 1-alpha (EC 7.1.1.9), 3 proteins: 4 Fe(II)-[cytochrome c] + O2 + 8 H(+)(in) = 4 Fe(III)-[cytochrome c] + 2 H2O + 4 H(+)(out)
- Cytochrome c oxidase subunit 1+2 (EC 7.1.1.9), 3 proteins: 4 Fe(II)-[cytochrome c] + O2 + 8 H(+)(in) = 4 Fe(III)-[cytochrome c] + 2 H2O + 4 H(+)(out)
- Cytochrome c oxidase subunit 7A2-like, mitochondrial, 2 proteins
- Cytochrome c oxidase subunit 7, mitochondrial, 2 proteins
- Cytochrome c oxidase subunit 8, mitochondrial, 2 proteins
- Cytochrome c oxidase polypeptide 5, mitochondrial, 2 proteins
- Cytochrome c oxidase subunit 1 homolog, bacteroid (EC 7.1.1.9), 2 proteins: 4 Fe(II)-[cytochrome c] + O2 + 8 H(+)(in) = 4 Fe(III)-[cytochrome c] + 2 H2O + 4 H(+)(out)
- Putative cytochrome c oxidase subunit 1-beta (EC 7.1.1.9), 2 proteins: 4 Fe(II)-[cytochrome c] + O2 + 8 H(+)(in) = 4 Fe(III)-[cytochrome c] + 2 H2O + 4 H(+)(out)
- Quinol oxidase subunit 1 (EC 1.10.3.-), 2 proteins: 2 a quinol + O2 = 2 a quinone + 2 H2O
- Cytochrome c oxidase subunit 7A, mitochondrial, 2 proteins
- Cytochrome c oxidase subunit 7B2, mitochondrial, 2 proteins
- Cytochrome c oxidase subunit 6C-1, 2 proteins
- Cytochrome c oxidase subunit 6C-2, 2 proteins
- Cytochrome c oxidase subunit 1 homolog (EC 7.1.1.9), 2 proteins: 4 Fe(II)-[cytochrome c] + O2 + 8 H(+)(in) = 4 Fe(III)-[cytochrome c] + 2 H2O + 4 H(+)(out)
- Cytochrome bd-II ubiquinol oxidase subunit 2 (EC 7.1.1.3), 1 protein: 2 a ubiquinol + O2 + n H(+)(in) = 2 a ubiquinone + 2 H2O + n H(+)(out)
- Cytochrome bd-II ubiquinol oxidase subunit 1 (EC 7.1.1.3), 1 protein: 2 a ubiquinol + O2 + n H(+)(in) = 2 a ubiquinone + 2 H2O + n H(+)(out)
- Cytochrome bd-I ubiquinol oxidase subunit X (EC 7.1.1.7), 1 protein: 2 a ubiquinol + O2(in) + 4 H(+)(in) = 2 a ubiquinone + 2 H2O(in) + 4 H(+)(out)
- Cbb3-type cytochrome c oxidase subunit CcoN1 (EC 7.1.1.9), 1 protein: 4 Fe(II)-[cytochrome c] + O2 + 8 H(+)(in) = 4 Fe(III)-[cytochrome c] + 2 H2O + 4 H(+)(out)
- Cbb3-type cytochrome c oxidase subunit CcoP1, 1 protein
- Cbb3-type cytochrome c oxidase subunit CcoP2, 1 protein
- Cytochrome c oxidase subunit 5, mitochondrial, 1 protein
- Cytochrome c oxidase subunit 7, 1 protein
- Cytochrome c oxidase polypeptide VIII, mitochondrial, 1 protein
- Cytochrome c oxidase polypeptide I+III (EC 7.1.1.9), 1 protein: 4 Fe(II)-[cytochrome c] + O2 + 8 H(+)(in) = 4 Fe(III)-[cytochrome c] + 2 H2O + 4 H(+)(out)
- Probable cytochrome c oxidase subunit 1-beta (EC 7.1.1.9), 1 protein: 4 Fe(II)-[cytochrome c] + O2 + 8 H(+)(in) = 4 Fe(III)-[cytochrome c] + 2 H2O + 4 H(+)(out)
- Cytochrome c oxidase subunit 1-alpha (EC 7.1.1.9), 1 protein: 4 Fe(II)-[cytochrome c] + O2 + 8 H(+)(in) = 4 Fe(III)-[cytochrome c] + 2 H2O + 4 H(+)(out)
- Cytochrome c oxidase subunit 1-beta (EC 7.1.1.9), 1 protein: 4 Fe(II)-[cytochrome c] + O2 + 8 H(+)(in) = 4 Fe(III)-[cytochrome c] + 2 H2O + 4 H(+)(out)
- Probable cytochrome c oxidase subunit 6B, 1 protein
- Cytochrome c oxidase subunit 5, 1 protein
- Cytochrome c oxidase polypeptide 6, mitochondrial, 1 protein
- Cytochrome c oxidase polypeptide 1 (EC 7.1.1.9), 1 protein: 4 Fe(II)-[cytochrome c] + O2 + 8 H(+)(in) = 4 Fe(III)-[cytochrome c] + 2 H2O + 4 H(+)(out)
- Cytochrome c oxidase polypeptide 4, mitochondrial, 1 protein
- Cytochrome c oxidase subunit 5B heart, mitochondrial, 1 protein
- Cytochrome c oxidase subunit 5B liver, mitochondrial, 1 protein
- Cytochrome c oxidase subunit 7A-heart, mitochondrial, 1 protein
- Cytochrome c oxidase subunit 7A-liver, mitochondrial, 1 protein
- Cytochrome c oxidase polypeptide VIIc, 1 protein
- Cytochrome c oxidase subunit 5A-1, mitochondrial, 1 protein
- Cytochrome c oxidase subunit 5A-2, mitochondrial, 1 protein
- Cytochrome c oxidase subunit 6B, 1 protein
- Cytochrome c oxidase subunit 7B-heart, mitochondrial (EC 7.1.1.9), 1 protein: 4 Fe(II)-[cytochrome c] + O2 + 8 H(+)(in) = 4 Fe(III)-[cytochrome c] + 2 H2O + 4 H(+)(out)
- Cytochrome c oxidase subunit 7B-liver, mitochondrial (EC 7.1.1.9), 1 protein: 4 Fe(II)-[cytochrome c] + O2 + 8 H(+)(in) = 4 Fe(III)-[cytochrome c] + 2 H2O + 4 H(+)(out)
- Cytochrome c oxidase polypeptide 7C, mitochondrial, 1 protein
- Cytochrome bd ubiquinol oxidase subunit X (EC 7.1.1.7), 1 protein: 2 a ubiquinol + O2(in) + 4 H(+)(in) = 2 a ubiquinone + 2 H2O(in) + 4 H(+)(out)
- Cbb3-type cytochrome c oxidase subunit FixPc, 1 protein
- Quinol oxidase subunit 1/3 (EC 1.10.3.-), 1 protein: 2 a quinol + O2 = 2 a quinone + 2 H2O

Pathway: oxidative phosphorylation (energy metabolism).
